MRPS24: pathway-derived functional interactions
Reactome functional interaction network. Organism: Homo sapiens.

- MRPS24 acts on [catalysis, same complex, shared input] GADD45GIP1, MRPL1, MRPL10, MRPL11, MRPL12, MRPL13, MRPL14, MRPL15, MRPL16, MRPL17, MRPL18, MRPL19, MRPL2, MRPL20, MRPL21, MRPL22, MRPL23, MRPL24, MRPL27, MRPL28, MRPL3, MRPL30, MRPL32, MRPL33, MRPL34, MRPL35, MRPL36, MRPL37, MRPL38, MRPL39, MRPL4, MRPL40, MRPL41, MRPL42, MRPL43, MRPL44, MRPL45, MRPL46, MRPL47, MRPL48, MRPL49, MRPL50, MRPL51, MRPL52, MRPL53, MRPL54, MRPL55, MRPL57, MRPL58, MRPL9, OXA1L.
- MRPS24 is functionally linked, without direction, to [same complex, shared input] GFM1, GFM2, MRRF, MTIF2, MTIF3, MTRF1L, TUFM.
- MRPS24 is functionally linked, without direction, to [same complex] AURKAIP1, CHCHD1, DAP3, ERAL1, KGD4, MRPS10, MRPS11, MRPS12, MRPS14, MRPS15, MRPS16, MRPS17, MRPS18A, MRPS18B, MRPS18C, MRPS2, MRPS21, MRPS22, MRPS23, MRPS25, MRPS26, MRPS27, MRPS28, MRPS30, MRPS31, MRPS33, MRPS34, MRPS35, MRPS5, MRPS6, MRPS7, MRPS9, PTCD3.